a 5-methylhexanoyl-[acp] (cpd48528) in ModelSEED biochemistry

formula C21H38N3O9PR2S, charge 0; SMILES *[NH2+][C@@H](COP(=O)([O-])OCC(C)(C)[C@@H](O)C(=O)NCCC(=O)NCCSC(=O)CCCC(C)C)C(*)=O

MetaCyc 5-Methylhexanoyl-ACP

Consumed in:
- NADP + a 5-methylhexanoyl-[acp] <=> NADPH + H+ + a (2E)-5-methylhex-2-enoyl-[acp] (rxn57512)
- Malonyl-acyl-carrierprotein- + a 5-methylhexanoyl-[acp] <=> CO2 + ACP + a 7-methyl-3-oxooctanoyl-[acp] (rxn57789)
- NAD + a 5-methylhexanoyl-[acp] <=> NADH + H+ + a (2E)-5-methylhex-2-enoyl-[acp] (rxn58127)